SUCLG2 (succinate-CoA ligase, GDP-forming, beta subunit)
Signalling relations curated in SPIKE. Organism: Homo sapiens.

- Upstream: MYC activates (+) SUCLG2 by transcription regulation. MYC putative target genes [Zeller 2006, PMID 17093053]
- Interacts with: SUCLG1 [PMID 10873456]